A KEGG ortholog group

This ortholog is E3 ubiquitin-protein ligase complex SLX5-SLX8 subunit SLX5.
KEGG ortholog K22645
Symbol: SLX5
EC: 2.3.2.27

## Genes in model organisms
Saccharomyces cerevisiae (budding yeast): SLX5
